Relations of Homo sapiens SAMD1 in Comparative Toxicogenomics Database, through Pathway Commons
Gene-to-gene relations here were derived automatically, often by joining two papers through a shared chemical. They need not mean that one gene acts on the other.

SAMD1 is affected by (-)-demecolcine [PMID 23649840]; CGP 52608 [PMID 28238834]; FR900359 [PMID 37730182]; N(alpha)-methyl-L-tryptophan [PMID 31054353]; Resveratrol [PMID 23557933]; all-trans-retinoic acid [PMID 33167477]; ampicillin [PMID 21632981]; aristolochic acid A [PMID 33212167]; benzo[a]pyrene [PMID 32234424]; cadmium atom [PMID 24376830, 35301059]; caffeine [PMID 35688186]; cyclosporin A [PMID 20106945]; lead(0) [PMID 28903495]; ozone [PMID 35430440]; sodium arsenite [PMID 34032870]; urethane [PMID 28818685].
SAMD1 is in a complex with RORA.